# C1x-C2x:*-*:N1y+N1y-N1y+N2y; N1y-N2y:*-*:C1x+C1y+C8y-C2x+C1y+C8y
KEGG reaction class RC00202 (atom-type changes at the reaction centre, the different atoms and the matched atoms)

## Substrate-product pairs
- 5,10-Methylenetetrahydrofolate / 5,10-Methenyltetrahydrofolate
- 5,10-Methenyltetrahydromethanopterin / 5,10-Methylenetetrahydromethanopterin

## Reactions
- 5,10-Methylenetetrahydrofolate + NADP+ <=> 5,10-Methenyltetrahydrofolate + NADPH (R01220)
- 5,10-Methylenetetrahydromethanopterin + NADP+ <=> 5,10-Methenyltetrahydromethanopterin + NADPH (R08059)
- 5,10-Methylenetetrahydrofolate + NAD+ <=> 5,10-Methenyltetrahydrofolate + NADH (R01218)
- 5,10-Methenyltetrahydromethanopterin + Hydrogen <=> 5,10-Methylenetetrahydromethanopterin + H+ (R04455)
- 5,10-Methylenetetrahydromethanopterin + Coenzyme F420 + H+ <=> 5,10-Methenyltetrahydromethanopterin + Reduced coenzyme F420 (R04456)

## Pathways
- One carbon pool by folate (rn00670)
- Methane metabolism (rn00680)
- Other carbon fixation pathways (rn00720)
- Metabolic pathways (rn01100)
- Microbial metabolism in diverse environments (rn01120)
- Carbon metabolism (rn01200)
- Biosynthesis of cofactors (rn01240)

## Orthologs
- methylenetetrahydrofolate dehydrogenase (NADP+) / methenyltetrahydrofolate cyclohydrolase / formyltetrahydrofolate synthetase [EC:1.5.1.5 3.5.4.9 6.3.4.3] (K00288)
- methylenetetrahydrofolate dehydrogenase (NAD+) [EC:1.5.1.15] (K00295)
- methylenetetrahydrofolate/methylenetetrahydromethanopterin dehydrogenase (NADP+) [EC:1.5.1.5 1.5.1.-] (K00300)
- methylenetetrahydromethanopterin dehydrogenase [EC:1.5.98.1] (K00319)
- methylenetetrahydrofolate dehydrogenase (NADP+) / methenyltetrahydrofolate cyclohydrolase [EC:1.5.1.5 3.5.4.9] (K01491)
- methylene-tetrahydromethanopterin dehydrogenase [EC:1.5.1.-] (K10714)
- methylenetetrahydrofolate dehydrogenase(NAD+) / 5,10-methenyltetrahydrofolate cyclohydrolase [EC:1.5.1.15 3.5.4.9] (K13403)
- 5,10-methenyltetrahydromethanopterin hydrogenase [EC:1.12.98.2] (K13942)
